Published model T_Maritima: Amino Acid Metabolism
Organism: Thermotoga maritima MSB8
2 reactions and 3 genes.
The model file names no subsystems; reactions are grouped by the subsystem or pathway that their identifiers have in BiGG, VMH, KEGG or MetaCyc, so a group may be only a fragment of its pathway.

- Glyceraldehyde 3-phosphate + L-Glutamine + alpha-D-Ribose 5-phosphate -> L-Glutamate + 3 H2O + H+ + Phosphate + Pyridoxal 5'-phosphate in the cytoplasm. Pyridoxal-5-phosphate synthase, encoded by TM_0472 and TM_0473.
- N2-Acetyl-L-ornithine + L-Glutamate <-> N-Acetyl-L-glutamate + Ornithine in the cytoplasm. ornithine transacetylase (EC 2.3.1.35), encoded by TM_1783.

Genes: TM_1783, TM_0472, TM_0473